2-(morpholin-4-yl)benzo(h)chromen-4-one
Homo sapiens, Comparative Toxicogenomics Database, MeSH C479235

2-(morpholin-4-yl)benzo(h)chromen-4-one results in decreased activity of protein:
- PRKDC (PMID 23227178)

2-(morpholin-4-yl)benzo(h)chromen-4-one results in decreased phosphorylation of protein:
- PRKDC (PMID 23227178)

Interactions in context:
- 2-(morpholin-4-yl)benzo(h)chromen-4-one inhibits the reaction [Doxorubicin results in increased phosphorylation of AKT1 protein] (PMID 20826841)
- 2-(morpholin-4-yl)benzo(h)chromen-4-one inhibits the reaction [dibenzo(a,l)pyrene results in increased phosphorylation of H2AX protein] (PMID 31838185)
- 2-(morpholin-4-yl)benzo(h)chromen-4-one promotes the reaction [2-morpholin-4-yl-6-thianthren-1-yl-pyran-4-one results in decreased phosphorylation of H2AX protein] (PMID 23227178)
- 2-(morpholin-4-yl)benzo(h)chromen-4-one inhibits the reaction [Arsenic Trioxide results in increased phosphorylation of HSF1 protein] (PMID 22496356)
- 2-(morpholin-4-yl)benzo(h)chromen-4-one inhibits the reaction [Arsenic Trioxide results in increased expression of HSPA1A protein] (PMID 22496356)
- bisphenol A promotes the reaction [2-(morpholin-4-yl)benzo(h)chromen-4-one results in decreased phosphorylation of PRKDC protein] (PMID 23227178)
- [Irinotecan co-treated with 2-(morpholin-4-yl)benzo(h)chromen-4-one] results in increased expression of RAD51 protein (PMID 21221710)

Effects on cell and tissue processes:
- 2-(morpholin-4-yl)benzo(h)chromen-4-one promotes the reaction [Irinotecan results in increased cell killing], in Colon, Cell Line, Tumor (PMID 21221710)
- 2-(morpholin-4-yl)benzo(h)chromen-4-one inhibits the reaction [dibenzo(a,l)pyrene results in increased positive regulation of double-strand break repair], in Hep G2 Cells (PMID 31838185)
- 2-(morpholin-4-yl)benzo(h)chromen-4-one inhibits the reaction [dibenzo(a,l)pyrene results in increased positive regulation of response to DNA damage stimulus], in Hep G2 Cells (PMID 31838185)
